A compound

Properties:
* Formula: NH2Cl
* Exact mass: 50.9876
* Mol weight: 51.47

The compound described above: Chloramine
KEGG compound C19359

Cross-references:
* CAS: 10599-90-3
* PubChem: 124490031
* ChEBI: 82415
